Glycolysis in Thermococcus litoralis

Class: Carbohydrate degradation

Member: ADP-specific phosphofructokinase, gene pfkC, UniProt Q977Q3, EC 2.7.1.146
  beta-D-fructose 6-phosphate + ADP = beta-D-fructose 1,6-bisphosphate + AMP + H(+) [RHEA:20105]
  Cofactors: Mg(2+)
  Location: Cytoplasm
  Evidence for the pathway: by sequence model

Sub-pathway: D-glyceraldehyde 3-phosphate and glycerone phosphate from D-glucose
Step 2 of 4: Glucose-6-phosphate isomerase, gene pgiA, UniProt P84140, EC 5.3.1.9
  alpha-D-glucose 6-phosphate = beta-D-fructose 6-phosphate [RHEA:11816] PMID:12560104
  Cofactors: Fe cation
  Regulation: Inhibited by mannose 6-phosphate, fructose 1-phosphate and fructose 1,6-bisphosphate. Its activity is also inhibited by Cobalt (II) ions < EDTA < nickel (II) ions < zinc (II) ions << cadmium (II) ions < copper (II) ions. Sodium and potassium ions and manganese ions show little or no effect on activity.
  Location: Cytoplasm
